# TAC3-TACR3-PLC-PKC signaling pathway
KEGG network element N00882, Homo sapiens
Type: Reference

[Definition]
TAC3 -> TACR3 -> GNAQ -> PLCB -> (Ca2+,DAG) -> PKC

[Steps]
Step 1: TAC3 activates TACR3.
Step 2: TACR3 activates GNAQ.
Step 3: GNAQ activates PLCB (PLCB1, PLCB2, PLCB3, PLCB4).
Step 4: PLCB leads to (Ca2+,DAG) (Calcium cation, Diacylglycerol).
Step 5: (Ca2+,DAG) activates PKC (PRKCA, PRKCB, PRKCG).

[Metabolites]
* Calcium cation (C00076)
* Diacylglycerol (C00165)

[Genes]
* TAC3; tachykinin precursor 3 (GeneID 6866)
* TACR3; tachykinin receptor 3 (GeneID 6870)
* GNAQ; G protein subunit alpha q (GeneID 2776)
* PLCB1; phospholipase C beta 1 (GeneID 23236)
* PLCB2; phospholipase C beta 2 (GeneID 5330)
* PLCB3; phospholipase C beta 3 (GeneID 5331)
* PLCB4; phospholipase C beta 4 (GeneID 5332)
* PRKCA; protein kinase C alpha (GeneID 5578)
* PRKCB; protein kinase C beta (GeneID 5579)
* PRKCG; protein kinase C gamma (GeneID 5582)

[Network maps]
* KISS1-GnRH-LH/FSH-E2 signaling (nt06323)

[References]
* Khawaja AM and Rogers DF. Tachykinins: receptor to effector. Int J Biochem Cell Biol 28:721-38 (1996) PMID:8925404
* Noel SD et al. TACR3 mutations disrupt NK3R function through distinct mechanisms in GnRH-deficient patients. FASEB J 28:1924-37 (2014) doi:10.1096/fj.13-240630
